Ro 15-4513
Rattus norvegicus, Comparative Toxicogenomics Database, MeSH C042957

Ro 15-4513 affects the expression of mRNA:
- Sstr3 (PMID 16162846)

Interactions in context:
- Ro 15-4513 promotes the reaction [bisphenol A promotes the reaction [SST binds to SSTR2 protein alternative form]] (PMID 12060835)
- Ro 15-4513 promotes the reaction [SST binds to SSTR2 protein alternative form] (PMID 12060835)
